Relations of Homo sapiens ZFHX3 in Comparative Toxicogenomics Database, through Pathway Commons
Pathway Commons computed the links between genes from records about chemicals. Many just mean that two genes share a chemical or a treatment in the cited papers.

ZFHX3 has its expression controlled by NOG [PMID 27188386].
ZFHX3 is affected by 17beta-hydroxy-5alpha-androstan-3-one [PMID 29581250]; 2-methylcholine [PMID 21179406]; 3,3',5,5'-tetrabromobisphenol A [PMID 33476716]; 4,4'-sulfonyldiphenol [PMID 31601247]; FR900359 [PMID 37730182]; Resveratrol [PMID 23557933]; S-(1,2-dichlorovinyl)-L-cysteine [PMID 35811015]; aflatoxin B1 [PMID 27153756, 30157460]; all-trans-retinoic acid [PMID 16604517, 20488242, 21934132]; aristolochic acid A [PMID 33212167]; arsenite(3-) [PMID 23974009]; benzo[a]pyrene [PMID 19770486, 20064835, 20106945, 21632981, 27901495, 30157460]; benzo[a]pyrene diol epoxide I [PMID 19150397]; butanal [PMID 26079696]; cadmium atom [PMID 35301059]; caffeine [PMID 35688186]; cisplatin [PMID 27392435]; copper(II) sulfate [PMID 19549813]; coumarin [PMID 35688186]; crocidolite asbestos [PMID 29523930]; curcumin [PMID 17198877]; dicrotophos [PMID 28302478]; dorsomorphin [PMID 27188386]; doxorubicin [PMID 29803840]; entinostat [PMID 26272509, 27188386].
ZFHX3 is affected by fonofos [PMID 22847954]; hydrogen peroxide [PMID 21179406]; leflunomide [PMID 28988120]; lipopolysaccharide [PMID 35811015]; menadione [PMID 20044591]; ouabain [PMID 16412265]; paracetamol [PMID 25704631, 33387578]; parathion [PMID 22847954]; phenylmercury acetate [PMID 26272509, 27188386]; quercetin [PMID 19207037]; terbufos [PMID 22847954]; testosterone [PMID 33359661]; trichostatin A [PMID 24935251, 26272509, 27188386]; troglitazone [PMID 19140230]; tunicamycin [PMID 22378314]; valproic acid [PMID 23179753, 24383497, 25979313, 26272509, 27188386, 28001369 and 1 more].